Pathway figure: Hypothetical alterations of the metabolic pathways for ATP production in low-oxygen stress response
Paper: Modulation of Energy Metabolism Is Important for Low-Oxygen Stress Adaptation in Brassicaceae Species. Ji-Hye Hwang, et al. Int J Mol Sci. 2020 Mar;21(5):1787. PMC7084654, Figure 6
Possible Homo sapiens genes, matched automatically to the figure's text: PDC, HLA-DRB1, TNR

Caption: Hypothetical alterations of the metabolic pathways for ATP production in low-oxygen stress response. In the diagram, the metabolic changes caused by oxygen deprivation were characterized by comparing changes in the expression of genes that are involved in the energy-metabolic pathways. The transcript expression of key genes was compared in the low-oxygen stress response of the four species. The genes upregulated or downregulated at least two-fold in each species were indicated in the pathway. Red arrows indicate reactions that are commonly promoted during low-oxygen stress, and green arrows indicate reactions inhibited by low-oxygen stress. Abbreviations are as follows: 2-OGDH, 2-oxoglutarate dehydrogenase; ACS, acetyl-CoA synthase; ACX, acyl-CoA oxidase; ADH, alcohol dehydrogenase; CS, citrate synthase; FK, fructokinase; GDH, glutamate dehydrogenase; GOGAT, glutamine oxoglutarate aminotransferase; GS, glutamine synthase; Hb, hemoglobin; ICL, isocitrate lyase; IDH, isocitrate dehydrogenase; LDH, lactate dehydrogenase; MDH, malate dehydrogenase; MFP, multifunctional protein (in β-oxidation); MS, malate synthase; NiR, nitrite reductase; NR, nitrate reductase; PDC, pyruvate decarboxylase; PDH, pyruvate dehydrogenase; PEPCK, phosphoenolpyruvate carboxykinase; PFK, phosphofructokinase; PK, pyruvate kinase; SUCL, succinyl-CoA ligase; SUS, sucrose synthase.
